MNXR137213: 3-hydroxyacyl-[acyl-carrier-protein] dehydrase

Reaction: 3-hydroxyhexanoyl-acp (MNXM10029) = (2E)-Hexenoyl-[acp] (MNXM728716) + H2O (WATER)
Not balanced or not checked.

The same reaction in each source database:
- ModelSEED rxn12928 (3-hydroxyacyl-[acyl-carrier-protein] dehydrase; 3-hydroxyacyl-thioester dehydratase; FAS1_2_1): 3-hydroxyhexanoyl-acp = H2O + (2E)-Hexenoyl-[acp]
- ModelSEED rxn39062 (3-hydroxyacyl-thioester dehydratase; 3-hydroxyacyl-[acyl-carrier-protein] dehydrase; HTD2_2): 3-hydroxyhexanoyl-acp = H2O + (2E)-Hexenoyl-[acp]
